Text mining of the figure suggests these Homo sapiens genes: CAT, SHH, SMO, GLI1

Caption: The diagram of catalpol enhance Shh signaling pathway to promote neurogenesis and synaptogenesis by regulating mitochondria. Catalpol upregulated shh, then shh connected with ptch, which normally combined with smo. Smo was released to activate Gli-1. Gli-1 got into the nuclear and affect expression of proteins, which lead to the recovery of mitochondrial structure and fuction. Finally, these promoted Synaptogenesis and Neurogenesis
Paper: Catalpol promotes hippocampal neurogenesis and synaptogenesis in rats after multiple cerebral infarctions by mitochondrial regulation: involvement of the Shh signaling pathway. Zishan Huang, et al. Front Pharmacol. 2024;15(NA). PMC11693731, F7
Pathway figure: Diagram of catalpol enhance Shh signaling pathway to promote neurogenesis and synaptogenesis by regulating mitochondria
